Curated chemical-gene interactions, Comparative Toxicogenomics Database
Organism: Homo sapiens

The compound results in decreased activity of protein:
- GSR (PMID 20655996)

Compound: silicon carbide (MeSH C022088)
